OptFlux repository model iNL895: Reactions with no subsystem (part 1 of 6)
Organism: Yarrowia lipolytica
1296 reactions and 631 genes.

1. (R,R)-butanediol dehydrogenase
   (R,R)-2,3-butanediol + NAD <=> (R)-acetoin + H+ + NADH  (cytoplasm)
   Genes: YALI0D01738g or YALI0C06171g or YALI0E12463g or YALI0A15147g or YALI0F25003g or YALI0F08129g or YALI0B08404g or YALI0E19921g or YALI0F29623g

2. 2-dehydropantoate 2-reductase
   2-dehydropantoate + H+ + NADPH => (R)-pantoate + NADP(+)  (mitochondrion)
   Genes: YALI0D03135g

3. aldehyde dehydrogenase (acetylaldehyde, NADP)
   acetaldehyde + NADP(+) + H2O => acetate + 2 H+ + NADPH  (mitochondrion)
   Genes: YALI0C03025g or YALI0E00264g

4. acetyl-CoA synthetase
   acetate + ATP + CoA => acetyl-CoA + AMP + pyrophosphate  (mitochondrion)
   Genes: YALI0F05962g

5. 2-isopropylmalate synthase
   3-methyl-2-oxobutanoate + acetyl-CoA + H2O => 2-isopropylmalate + CoA + H+  (mitochondrion)
   Genes: YALI0B07447g

6. acetyl-CoA ACP transacylase
   acetyl-CoA + acyl-carrier protein <=> acetyl-[acyl-carrier protein] + CoA  (mitochondrion)
   Genes: YALI0F30679g and YALI0A19096g and YALI0C19624g and (YALI0D14850g or YALI0D24629g) and YALI0F29975g and YALI0E18590g

7. fatty acyl-ACP synthase (n-C8:0ACP), lumped reaction
   acetyl-[acyl-carrier protein] + 3 carboxyacetyl-[acyl-carrier protein] + 9 H+ + 6 NADPH => 3 CO2 + 6 NADP(+) + octanoyl-[acyl-carrier protein] + 3 H2O + 3 acyl-carrier protein  (mitochondrion)
   Genes: YALI0F30679g and YALI0A19096g and YALI0C19624g and (YALI0D14850g or YALI0D24629g) and YALI0F29975g and YALI0E18590g

8. aldehyde dehydrogenase (indole-3-acetaldehyde, NADP)
   indol-3-ylacetaldehyde + NADP(+) + H2O => 2 H+ + indole-3-acetate + NADPH  (mitochondrion)
   Genes: YALI0C03025g or YALI0E00264g

9. D1-pyrroline-5-carboxylate dehydrogenase
   L-glutamic 5-semialdehyde + NADP(+) + H2O => 2 H+ + L-glutamate + NADPH  (mitochondrion)
   Genes: YALI0B09647g

10. acteylornithine transaminase
   2-acetamido-5-oxopentanoate + L-glutamate => 2-oxoglutarate + N(2)-acetyl-L-ornithine  (mitochondrion)
   Genes: YALI0D22847g

11. aspartate transaminase
   2-oxoglutarate + L-aspartate <=> L-glutamate + oxaloacetate(2-)  (mitochondrion)
   Genes: YALI0F29337g

12. glutamyl-tRNA synthetase
   ATP + L-glutamate + tRNA(Glu), mitchondrial => AMP + pyrophosphate + Glu-tRNA(Glu)  (mitochondrion)
   Genes: YALI0E17919g

13. protein production
   Glu-tRNA(Glu) => protein  (mitochondrion)

14. isoleucine transaminase
   2-oxoglutarate + L-isoleucine <=> (S)-3-methyl-2-oxopentanoate + L-glutamate  (mitochondrion)
   Genes: YALI0D01265g

15. isa fatty acid
   (S)-3-methyl-2-oxopentanoate => fatty acid  (mitochondrion)

16. lysophosphatidylcholine acyltransferase
   1-acylglycerophosphocholine + fatty acid <=> phosphatidylcholine + H2O  (mitochondrion)
   Genes: YALI0C14036g

17. L-alanine transaminase
   2-oxoglutarate + L-alanine <=> L-glutamate + pyruvate  (mitochondrion)
   Genes: YALI0D06325g

18. leucine transaminase
   2-oxoglutarate + L-leucine <=> 4-methyl-2-oxopentanoate + L-glutamate  (mitochondrion)
   Genes: YALI0D01265g

19. N-acteylglutamate synthase
   acetyl-CoA + L-glutamate => CoA + H+ + N-acetyl-L-glutamate(2-)  (mitochondrion)
   Genes: YALI0B16390g or YALI0E13057g

20. acetylglutamate kinase
   ATP + N-acetyl-L-glutamate(2-) => ADP + N-acetyl-L-gamma-glutamyl phosphate  (mitochondrion)
   Genes: YALI0B17666g

21. N-acetyl-g-glutamyl-phosphate reductase
   H+ + N-acetyl-L-gamma-glutamyl phosphate + NADPH => 2-acetamido-5-oxopentanoate + NADP(+) + phosphate  (mitochondrion)
   Genes: YALI0B17666g

22. isocitrate dehydrogenase (NADP+)
   isocitrate(3-) + NADP(+) => 2-oxoglutarate + CO2 + NADPH  (mitochondrion)
   Genes: YALI0F04095g

23. homocitrate synthase
   2-oxoglutarate + acetyl-CoA + H2O => CoA + H+ + homocitrate(3-)  (mitochondrion)
   Evidence: PMID 18846089

24. 2-methylcitrate dehydratase
   homocitrate(3-) <=> but-1-ene-1,2,4-tricarboxylic acid + H2O  (mitochondrion)
   Genes: YALI0E02728g

25. homoacontinate hydratase
   but-1-ene-1,2,4-tricarboxylic acid + H2O <=> homoisocitrate(3-)  (mitochondrion)
   Genes: YALI0E02728g

26. homoisocitrate dehydrogenase
   homoisocitrate(3-) + NAD <=> 2-oxaloglutaric acid + H+ + NADH  (mitochondrion)
   Genes: YALI0D10593g

27. non-enzymatic reaction
   2-oxaloglutaric acid + H+ <=> 2-oxoadipic acid + CO2  (mitochondrion)
   Evidence: PMID 18846089

28. L-erythro-4-hydroxyglutamate:2-oxoglutarate aminotransferase
   2-oxoglutarate + erythro-4-hydroxy-L-glutamic acid => 4-hydroxy-2-oxoglutarate(2-) + L-glutamate  (mitochondrion)
   Genes: YALI0F29337g

29. ornithine transacetylase
   L-glutamate + N(2)-acetyl-L-ornithine => N-acetyl-L-glutamate(2-) + ornithine  (mitochondrion)
   Genes: YALI0E13057g

30. tyrosine transaminase
   3-(4-hydroxyphenyl)pyruvate + L-glutamate => 2-oxoglutarate + L-tyrosine  (mitochondrion)
   Genes: YALI0F29337g

31. oxoglutarate dehydrogenase (lipoamide)
   2-oxoglutarate + H+ + lipoamide <=> CO2 + S(8)-succinyldihydrolipoamide  (mitochondrion)
   Genes: YALI0E16929g and YALI0D20768g and YALI0E33517g

32. oxoglutarate dehydrogenase (dihydrolipoamide S-succinyltransferase)
   CoA + S(8)-succinyldihydrolipoamide => dihydrolipoamide + succinyl-CoA  (mitochondrion)
   Genes: YALI0E16929g and YALI0D20768g and YALI0E33517g

33. glycine-cleavage complex (lipoamide)
   dihydrolipoamide + NAD <=> H+ + lipoamide + NADH  (mitochondrion)
   Genes: (YALI0E16929g or YALI0E00242g) and (YALI0E33517g or YALI0E00242g) and (YALI0E16929g or YALI0F02849g) and (YALI0E33517g or YALI0F02849g) and YALI0D20768g and (YALI0E16929g or YALI0A09856g) and (YALI0E33517g or YALI0A09856g)

34. glycine-cleavage complex (lipoamide)
   L-glycine + H+ + lipoamide <=> CO2 + S(8)-aminomethyldihydrolipoamide  (mitochondrion)
   Genes: YALI0E00242g and YALI0F02849g and YALI0D20768g and YALI0A09856g

35. glycine-cleavage system (lipoamide)
   THF + S(8)-aminomethyldihydrolipoamide => 5,10-methylenetetrahydrofolate(2-) + ammonium + dihydrolipoamide  (mitochondrion)
   Genes: YALI0E00242g and YALI0F02849g and YALI0D20768g and YALI0A09856g

36. glycine hydroxymethyltransferase
   THF + L-serine <=> 5,10-methylenetetrahydrofolate(2-) + L-glycine + H2O  (mitochondrion)
   Genes: YALI0D22484g

37. methylenetetrahydrofolate dehydrogenase (NADP)
   5,10-methylenetetrahydrofolate(2-) + NADP(+) <=> 5,10-methenyl-THF + NADPH  (mitochondrion)
   Genes: YALI0F30745g or YALI0E01056g

38. methenyltetrahydrifikate cyclohydrolase
   5,10-methenyl-THF + H2O <=> 10-formyl-THF + H+  (mitochondrion)
   Genes: YALI0F30745g or YALI0E01056g

39. methionyl-tRNA formyltransferase
   10-formyl-THF + Met-tRNA(Met) => THF + fMet-tRNA(fMet) + H+  (mitochondrion)
   Genes: YALI0F06820g

40. formate-tetrahydrofolate ligase
   THF + ATP + formate => 10-formyl-THF + ADP + phosphate  (mitochondrion)
   Genes: YALI0F30745g or YALI0E01056g

41. glycine cleavage system
   THF + L-glycine + NAD => 5,10-methylenetetrahydrofolate(2-) + ammonium + CO2 + NADH  (mitochondrion)
   Genes: YALI0E00242g and YALI0F02849g and YALI0D20768g and YALI0A09856g

42. glycine-cleavage complex (lipoylprotein)
   THF + H+ + S(8)-aminomethyldihydrolipoylprotein => 5,10-methylenetetrahydrofolate(2-) + ammonium + dihydrolipoylprotein  (mitochondrion)
   Genes: YALI0E00242g and YALI0F02849g and YALI0D20768g and YALI0A09856g

43. glycine-cleavage complex (lipoylprotein)
   dihydrolipoylprotein + NAD <=> H+ + lipoylprotein + NADH  (mitochondrion)
   Genes: YALI0E00242g and YALI0F02849g and YALI0D20768g and YALI0A09856g

44. glycine-cleavage complex (lipoylprotein)
   L-glycine + H+ + lipoylprotein <=> CO2 + S(8)-aminomethyldihydrolipoylprotein  (mitochondrion)
   Genes: YALI0E00242g and YALI0F02849g and YALI0D20768g and YALI0A09856g

45. protein production
   fMet-tRNA(fMet) => protein  (mitochondrion)

46. tetrahydrofolate aminomethyltransferase
   5,10-methenyl-THF + H2O => 5-formyltetrahydrofolic acid + H+  (mitochondrion)
   Genes: YALI0E00242g and YALI0E27005g and YALI0F02849g and YALI0F20702g and YALI0A09856g

47. 5-formethyltetrahydrofolate cyclo-ligase
   5-formyltetrahydrofolic acid + ATP => 5,10-methenyl-THF + ADP + phosphate  (mitochondrion)
   Evidence: PMID 18846089

48. 5-aminolevulinate synthase
   L-glycine + H+ + succinyl-CoA => 5-aminolevulinate + CO2 + CoA  (mitochondrion)
   Genes: YALI0C06083g

49. succinate-CoA ligase (ADP-forming)
   ATP + CoA + succinate <=> ADP + phosphate + succinyl-CoA  (mitochondrion)
   Genes: YALI0D04741g and YALI0E24013g

50. valine transaminase, mitochondiral
   2-oxoglutarate + L-valine <=> 3-methyl-2-oxobutanoate + L-glutamate  (mitochondrion)
   Genes: YALI0D01265g

51. tyrosyl-tRNA synthetase
   ATP + L-tyrosine + tRNA(Tyr), mitchondrial => AMP + pyrophosphate + Tyr-tRNA(Tyr)  (mitochondrion)
   Genes: YALI0E29139g

52. protein production
   Tyr-tRNA(Tyr) => protein  (mitochondrion)

53. L-hydroxyproline dehydrogenase (NADP)
   NADP(+) + trans-4-hydroxy-L-proline => 1-pyrroline-3-hydroxy-5-carboxylic acid + 2 H+ + NADPH  (mitochondrion)
   Genes: YALI0B09647g

54. L-1-pyrroline-3-hydroxy-5-carboxylate dehydrogenase
   1-pyrroline-3-hydroxy-5-carboxylic acid + NAD + 2 H2O => erythro-4-hydroxy-L-glutamic acid + H+ + NADH  (mitochondrion)
   Genes: YALI0B09647g

55. L-4-hydroxyglutamate semialdehyde dehydrogenase
   L-4-hydroxyglutamic semialdehyde + NAD + H2O <=> erythro-4-hydroxy-L-glutamic acid + 2 H+ + NADH  (mitochondrion)
   Genes: YALI0B09647g

56. L-1-pyrroline-3-hydroxy-5-carboxylate spontaneous conversion to L-4-hydroxyglutamate semialdehyde
   1-pyrroline-3-hydroxy-5-carboxylic acid + H+ + H2O <=> L-4-hydroxyglutamic semialdehyde  (mitochondrion)
   Evidence: PMID 18846089

57. malic enzyme (NADP)
   (S)-malate + NADP(+) => CO2 + NADPH + pyruvate  (mitochondrion)
   Genes: YALI0E18634g

58. 2-aceto-2-hydroxybutanoate synthase
   2-oxobutanoate + H+ + pyruvate => (S)-2-acetyl-2-hydroxybutanoate + CO2  (mitochondrion)
   Genes: YALI0C09636g and (YALI0C00253g or YALI0D06930g)

59. ketol-acid reductoisomerase (2-aceto-2-hydroxybutanoate)
   (S)-2-acetyl-2-hydroxybutanoate + H+ + NADPH => (2R,3R)-2,3-dihydroxy-3-methylpentanoate + NADP(+)  (mitochondrion)
   Genes: YALI0D03135g

60. dihydroxy-acid dehydratase (2,3-dihydroxy-3-methylpentanoate)
   (2R,3R)-2,3-dihydroxy-3-methylpentanoate => (S)-3-methyl-2-oxopentanoate + H2O  (mitochondrion)
   Genes: YALI0C23408g

61. NADP phosphatase
   NADP(+) + H2O => NAD + phosphate  (mitochondrion)
   Evidence: PMID 18846089

62. acetolactate synthase
   H+ + 2 pyruvate => 2-acetyllactic acid + CO2  (mitochondrion)
   Genes: YALI0C09636g and (YALI0C00253g or YALI0D06930g)

63. acetohydroxy acid isomeroreductase
   2-acetyllactic acid + H+ + NADPH => (R)-2,3-dihydroxy-3-methylbutanoate + NADP(+)  (mitochondrion)
   Genes: YALI0D03135g

64. dihydroxy-acid dehydratase (2,3-dihydroxy-3-methylbutanoate)
   (R)-2,3-dihydroxy-3-methylbutanoate => 3-methyl-2-oxobutanoate + H2O  (mitochondrion)
   Genes: YALI0C23408g

65. pyruvate dehydrogenase
   CoA + NAD + pyruvate => acetyl-CoA + CO2 + NADH  (mitochondrion)
   Genes: YALI0E27005g and YALI0F20702g and YALI0D20768g and YALI0B09845g and YALI0D23683g

66. acetyl-CoA C-acetyltransferase
   2 acetyl-CoA => acetoacetyl-CoA + CoA  (mitochondrion)
   Genes: YALI0B08536g

67. hydroxymethylglutaryl CoA synthase
   3-hydroxy-3-methylglutaryl-CoA + CoA + H+ <=> acetoacetyl-CoA + acetyl-CoA + H2O  (mitochondrion)
   Genes: YALI0F30481g

68. acetyl-Coa carboxylase
   acetyl-CoA + ATP + bicarbonate <=> ADP + H+ + malonyl-CoA + phosphate  (mitochondrion)
   Genes: YALI0C11407g

69. malonyl-CoA-ACP transacylase
   malonyl-CoA + acyl-carrier protein <=> carboxyacetyl-[acyl-carrier protein] + CoA  (mitochondrion)
   Genes: YALI0F30679g and YALI0A19096g and YALI0C19624g and (YALI0D14850g or YALI0D24629g) and YALI0F29975g and YALI0E18590g

70. fatty-acyl-ACP synthase (n-C10:0ACP)
   carboxyacetyl-[acyl-carrier protein] + 3 H+ + 2 NADPH + octanoyl-[acyl-carrier protein] => CO2 + decanoyl-[acyl-carrier protein] + 2 NADP(+) + H2O + acyl-carrier protein  (mitochondrion)
   Genes: YALI0F30679g and YALI0A19096g and YALI0C19624g and (YALI0D14850g or YALI0D24629g) and YALI0F29975g and YALI0E18590g

71. fatty-acyl-ACP synthase (n-C12:0ACP)
   carboxyacetyl-[acyl-carrier protein] + decanoyl-[acyl-carrier protein] + 3 H+ + 2 NADPH => CO2 + lauroyl-[acyl-carrier protein] + 2 NADP(+) + H2O + acyl-carrier protein  (mitochondrion)
   Genes: YALI0F30679g and YALI0A19096g and YALI0C19624g and (YALI0D14850g or YALI0D24629g) and YALI0F29975g and YALI0E18590g

72. fatty-acyl-ACP synthase (n-C14:0ACP)
   carboxyacetyl-[acyl-carrier protein] + 3 H+ + lauroyl-[acyl-carrier protein] + 2 NADPH => CO2 + myristoyl-[acyl-carrier protein] + 2 NADP(+) + H2O + acyl-carrier protein  (mitochondrion)
   Genes: YALI0F30679g and YALI0A19096g and YALI0C19624g and (YALI0D14850g or YALI0D24629g) and YALI0F29975g and YALI0E18590g

73. fatty-acyl-ACP synthase (n-C16:0ACP)
   carboxyacetyl-[acyl-carrier protein] + 3 H+ + myristoyl-[acyl-carrier protein] + 2 NADPH => CO2 + 2 NADP(+) + palmitoyl-[acyl-carrier protein] + H2O + acyl-carrier protein  (mitochondrion)
   Genes: YALI0F30679g and YALI0A19096g and YALI0C19624g and (YALI0D14850g or YALI0D24629g) and YALI0F29975g and YALI0E18590g

74. fatty-acyl-ACP synthase (n-C18:0ACP)
   carboxyacetyl-[acyl-carrier protein] + 3 H+ + 2 NADPH + palmitoyl-[acyl-carrier protein] => CO2 + 2 NADP(+) + stearoyl-[acyl-carrier protein] + H2O + acyl-carrier protein  (mitochondrion)
   Genes: YALI0F30679g and YALI0A19096g and YALI0C19624g and (YALI0D14850g or YALI0D24629g) and YALI0F29975g and YALI0E18590g

75. fatty-acyl-ACP synthase (n-C18:1ACP)
   carboxyacetyl-[acyl-carrier protein] + 4 H+ + 3 NADPH + oxygen + palmitoyl-[acyl-carrier protein] => CO2 + cis-vaccenoyl-[acyl-carrier protein] + 3 NADP(+) + 3 H2O + acyl-carrier protein  (mitochondrion)
   Genes: YALI0F30679g and YALI0A19096g and YALI0C19624g and (YALI0D14850g or YALI0D24629g) and YALI0F29975g and YALI0E18590g

76. fatty-acyl-ACP synthase (n-C18:2ACP)
   carboxyacetyl-[acyl-carrier protein] + 5 H+ + 4 NADPH + 2 oxygen + palmitoyl-[acyl-carrier protein] => CO2 + 4 NADP(+) + octadec-9-ynoyl-[acyl-carrier protein] + 5 H2O + acyl-carrier protein  (mitochondrion)
   Genes: YALI0F30679g and YALI0A19096g and YALI0C19624g and (YALI0D14850g or YALI0D24629g) and YALI0F29975g and YALI0E18590g

77. fatty-acyl-ACP synthase (n-C16:1ACP)
   carboxyacetyl-[acyl-carrier protein] + 4 H+ + myristoyl-[acyl-carrier protein] + 3 NADPH + oxygen => CO2 + cis-palmitoleoyl-[acyl-carrier protein] + 3 NADP(+) + 3 H2O + acyl-carrier protein  (mitochondrion)
   Genes: YALI0F30679g and YALI0A19096g and YALI0C19624g and (YALI0D14850g or YALI0D24629g) and YALI0F29975g and YALI0E18590g

78. fatty-acyl-ACP synthase (n-C14:1ACP)
   carboxyacetyl-[acyl-carrier protein] + 4 H+ + lauroyl-[acyl-carrier protein] + 3 NADPH + oxygen => (Z)-tetradec-7-enoyl-[acyl-carrier protein] + CO2 + 3 NADP(+) + 3 H2O + acyl-carrier protein  (mitochondrion)
   Genes: YALI0F30679g and YALI0A19096g and YALI0C19624g and (YALI0D14850g or YALI0D24629g) and YALI0F29975g and YALI0E18590g

79. acetyl-CoA hydrolase
   acetyl-CoA + H2O => acetate + CoA + H+  (mitochondrion)
   Genes: YALI0E30965g

80. carnitine O-aceyltransferase
   (R)-carnitine + acetyl-CoA <=> CoA + O-acetylcarnitine  (mitochondrion)
   Genes: YALI0B10340g

81. citrate synthase
   acetyl-CoA + oxaloacetate(2-) + H2O => citrate(3-) + CoA + H+  (mitochondrion)
   Genes: YALI0E00638g or YALI0E02684g

82. citrate to cis-aconitate(3-)
   citrate(3-) <=> cis-aconitate(3-) + H2O  (mitochondrion)
   Genes: YALI0D09361g

83. cis-aconitate(3-) to isocitrate
   cis-aconitate(3-) + H2O <=> isocitrate(3-)  (mitochondrion)
   Genes: YALI0D09361g

84. isocitrate dehydrogenase (NAD+)
   isocitrate(3-) + NAD => 2-oxoglutarate + CO2 + NADH  (mitochondrion)
   Genes: YALI0E05137g and YALI0D06303g

85. spontaneous cis-aconitate(3-) to trans-aconitate
   cis-aconitate(3-) <=> trans-aconitate(3-)  (mitochondrion)
   Evidence: PMID 11329290

86. serine-pyruvate transaminase
   L-serine + pyruvate <=> hydroxypyruvate + L-alanine  (mitochondrion)
   Genes: YALI0E16643g

87. 2-methylcitrate synthase
   oxaloacetate(2-) + propionyl-CoA + H2O => 2-methylcitrate(3-) + CoA + H+  (mitochondrion)
   Genes: YALI0E00638g or YALI0E02684g

88. aconitase
   2-methylcitrate(3-) <=> (2S,3R)-3-hydroxybutane-1,2,3-tricarboxylic acid  (mitochondrion)
   Genes: YALI0F02497g

89. methylisocitrate lyase
   (2S,3R)-3-hydroxybutane-1,2,3-tricarboxylic acid => pyruvate + succinate  (mitochondrion)
   Genes: YALI0F31999g

90. succinate dehydrogenase (ubiquinone-6)
   succinate + ubiquinone-6 <=> fumarate + ubiquinol-6  (mitochondrion)
   Genes: YALI0A14784g and YALI0D11374g and YALI0E29667g and YALI0D23397g

91. fumarase
   fumarate + H2O <=> (S)-malate  (mitochondrion)
   Genes: YALI0C06776g

92. malate dehydrogenase
   (S)-malate + NAD <=> H+ + NADH + oxaloacetate(2-)  (mitochondrion)
   Genes: YALI0D16753g

93. malic enzyme (NAD)
   (S)-malate + NAD => CO2 + NADH + pyruvate  (mitochondrion)
   Genes: YALI0E18634g

94. fumarate reductase
   FADH2 + fumarate => FAD + succinate  (mitochondrion)
   Genes: YALI0A14784g and YALI0E29667g and YALI0D23397g and YALI0D11374g

95. 2-deoxy-D-arabino-heptulosonate 7-phosphate synthetase
   D-erythrose 4-phosphate(2-) + phosphoenolpyruvate + H2O => 7-phospho-2-dehydro-3-deoxy-D-arabino-heptonic acid + phosphate  (mitochondrion)
   Genes: YALI0B20020g

96. 2-hydroxybutyrate:NAD+ oxidoreductase
   2-hydroxybutyric acid + NAD <=> 2-oxobutanoate + H+ + NADH  (cytoplasm)
   Evidence: PMID 18846089

97. O-succinylhomoserine lyase (elimination)
   O-succinyl-L-homoserine + H2O <=> 2-oxobutanoate + ammonium + H+ + succinate  (cytoplasm)
   Genes: YALI0D17402g

98. 2-oxo-4-methyl-3-carboxypentanoate decarboxylation
   (2S)-2-isopropyl-3-oxosuccinate(2-) + H+ => 4-methyl-2-oxopentanoate + CO2  (mitochondrion)
   Genes: YALI0D01265g

99. 3',5'-cyclic-nucleotide phosphodiesterase
   3',5'-cyclic dAMP + H2O => dAMP + H+  (cytoplasm)
   Genes: YALI0A08041g

100. 5'-nucleotidase (dAMP)
   dAMP + H2O => 2'-deoxyadenosine + phosphate  (cytoplasm)
   Evidence: PMID 18846089

101. purine-nucleoside phosphorylase (deoxyadenosine)
   2'-deoxyadenosine + phosphate <=> 2-deoxy-D-ribofuranose 1-phosphate + adenine  (cytoplasm)
   Genes: YALI0F30129g

102. deoxyuridine phosphorylase
   2'-deoxyuridine + phosphate <=> 2-deoxy-D-ribofuranose 1-phosphate + uracil  (cytoplasm)
   Genes: YALI0F30129g

103. purine-nucleoside phosphorylase (deoxyguanosine)
   2'-deoxyguanosine + phosphate <=> 2-deoxy-D-ribofuranose 1-phosphate + guanine  (cytoplasm)
   Genes: YALI0F30129g

104. purine-nucleoside phosphorylase (deoxyinosine)
   2'-deoxyinosine + phosphate <=> 2-deoxy-D-ribofuranose 1-phosphate + hypoxanthine  (cytoplasm)
   Genes: YALI0F30129g

105. thymidine phosphorylase
   phosphate + thymidine <=> 2-deoxy-D-ribofuranose 1-phosphate + thymine  (cytoplasm)
   Genes: YALI0F30129g

106. hypoxanthine phosphoribosyltransferase (Hypoxanthine)
   PRPP + hypoxanthine <=> pyrophosphate + IMP  (cytoplasm)
   Genes: YALI0E16753g

107. 5'-nucleotidase (IMP)
   IMP + H2O => inosine + phosphate  (cytoplasm)
   Genes: YALI0E11913g

108. insosine kinase
   ATP + inosine => ADP + H+ + IMP  (cytoplasm)
   Evidence: PMID 18846089

109. adenylosuccinate synthase
   GTP + IMP + L-aspartate => GDP + 2 H+ + adenylo-succinate + phosphate  (cytoplasm)
   Genes: YALI0E28963g

110. adenylosuccinate lyase
   adenylo-succinate <=> AMP + fumarate  (cytoplasm)
   Genes: YALI0B17402g

111. adenylosuccinate lyase
   5'-phosphoribosyl-4-(N-succinocarboxamide)-5-aminoimidazole <=> AICAR + fumarate  (cytoplasm)
   Genes: YALI0B17402g

112. phosphoribosylaminoimidazolecarboxamide formyltransferase
   10-formyl-THF + AICAR <=> THF + phosphoribosyl-formamido-carboxamide  (cytoplasm)
   Genes: YALI0D24409g

113. formate-tetrahydrofolate ligase
   THF + ATP + formate => 10-formyl-THF + ADP + phosphate  (cytoplasm)
   Genes: YALI0F30745g or YALI0E01056g

114. methenyltetrahydrofolate cyclohydrolase
   5,10-methenyl-THF + H2O <=> 10-formyl-THF + H+  (cytoplasm)
   Genes: YALI0F30745g or YALI0E01056g

115. glycinamide ribotide transformylase
   10-formyl-THF + 5-phospho-ribosyl-glycineamide => THF + H+ + 5'-phosphoribosyl-N-formylglycineamide  (cytoplasm)
   Genes: YALI0D03069g

116. glycine hydroxymethyltransferase
   THF + L-serine <=> 5,10-methylenetetrahydrofolate(2-) + L-glycine + H2O  (cytoplasm)
   Genes: YALI0E16346g

117. 3-methyl-2-oxobutanoate hydroxymethyltransferase
   3-methyl-2-oxobutanoate + 5,10-methylenetetrahydrofolate(2-) + H2O => 2-dehydropantoate + THF  (cytoplasm)
   Genes: YALI0B18898g

118. 2-dehydropantoate 2-reductase
   2-dehydropantoate + H+ + NADPH => (R)-pantoate + NADP(+)  (cytoplasm)
   Genes: YALI0F20900g

119. pantothenate synthase
   (R)-pantoate + ATP + beta-alanine => (R)-pantothenate + AMP + pyrophosphate + H+  (cytoplasm)
   Genes: YALI0B06006g

120. pantothenate kinase
   (R)-pantothenate + ATP => (R)-4'-phosphopantothenic acid + ADP + H+  (cytoplasm)
   Genes: YALI0D25476g

121. phosphopantothenate-cysteine ligase
   (R)-4'-phosphopantothenic acid + CTP + L-cysteine => CMP + pyrophosphate + H+ + N-[(R)-4-phosphonopantothenoyl]-L-cysteine  (cytoplasm)
   Evidence: PMID 18846089

122. phosphopantothenoylcysteine decarboxylase
   H+ + N-[(R)-4-phosphonopantothenoyl]-L-cysteine => CO2 + pantetheine 4'-phosphate  (cytoplasm)
   Evidence: PMID 18846089

123. pantetheine-phosphate adenylyltransferase
   ATP + H+ + pantetheine 4'-phosphate => 3'-dephospho-CoA + pyrophosphate  (cytoplasm)
   Evidence: PMID 18846089

124. dephospho-CoA kinase
   3'-dephospho-CoA + ATP => ADP + CoA + H+  (cytoplasm)
   Evidence: PMID 18846089

125. aldehyde dehydrogenase (acetaldehyde, NADP)
   acetaldehyde + NADP(+) + H2O => acetate + 2 H+ + NADPH  (cytoplasm)
   Genes: YALI0F04444g

126. acetyl-CoA hydrolase
   acetate + CoA + H+ <=> acetyl-CoA + H2O  (cytoplasm)
   Genes: YALI0E30965g

127. 2-isopropylmalate synthase
   3-methyl-2-oxobutanoate + acetyl-CoA + H2O => 2-isopropylmalate + CoA + H+  (cytoplasm)
   Genes: YALI0B07447g

128. 2-isopropylmalate hydratase
   2-isopropylmaleic acid + H2O <=> 2-isopropylmalate  (cytoplasm)
   Genes: YALI0B01364g

129. acetyl-CoA ACP transacylase
   acetyl-CoA + acyl-carrier protein <=> acetyl-[acyl-carrier protein] + CoA  (cytoplasm)
   Genes: YALI0B15059g and YALI0B19382g

130. acetyl-CoA C-acetyltransferase
   2 acetyl-CoA => acetoacetyl-CoA + CoA  (cytoplasm)
   Genes: YALI0B08536g

131. hydroxymethylglutaryl CoA synthase
   3-hydroxy-3-methylglutaryl-CoA + CoA + H+ <=> acetoacetyl-CoA + acetyl-CoA + H2O  (cytoplasm)
   Genes: YALI0F30481g

132. acetyl-CoA carboxylase, reaction
   acetyl-CoA + ATP + bicarbonate <=> ADP + H+ + malonyl-CoA + phosphate  (cytoplasm)
   Genes: YALI0C11407g

133. fatty acid synthase (n-C10:0)
   3 H+ + malonyl-CoA + 2 NADPH + octanoate => CO2 + CoA + decanoate + 2 NADP(+) + H2O  (cytoplasm)
   Genes: YALI0E23185g and YALI0B15059g and YALI0C11407g and YALI0B19382g

134. fatty acid synthase (n-C12:0)
   decanoate + 3 H+ + malonyl-CoA + 2 NADPH => CO2 + CoA + laurate + 2 NADP(+) + H2O  (cytoplasm)
   Genes: YALI0E23185g and YALI0B15059g and YALI0C11407g and YALI0B19382g

135. fatty acid synthase (n-C14:0)
   3 H+ + laurate + malonyl-CoA + 2 NADPH => CO2 + CoA + myristate + 2 NADP(+) + H2O  (cytoplasm)
   Genes: YALI0E23185g and YALI0B15059g and YALI0C11407g and YALI0B19382g

136. fatty acid synthase (n-C16:0)
   3 H+ + malonyl-CoA + myristate + 2 NADPH => CO2 + CoA + 2 NADP(+) + palmitate + H2O  (cytoplasm)
   Genes: YALI0E23185g and YALI0B15059g and YALI0C11407g and YALI0B19382g

137. aldehyde dehydrogenase (indole-3-acetaldehyde, NADP)
   indol-3-ylacetaldehyde + NADP(+) + H2O => 2 H+ + indole-3-acetate + NADPH  (cytoplasm)
   Genes: YALI0F04444g

138. C-3 sterol dehydrogenase
   NADP(+) + zymosterol intermediate 1c <=> CO2 + H+ + NADPH + zymosterol intermediate 2  (cytoplasm)
   Genes: YALI0C22165g

139. C-3 sterol keto reductase (zymosterol)
   H+ + NADPH + zymosterol intermediate 2 => NADP(+) + zymosterol  (cytoplasm)
   Genes: YALI0B17644g

140. C-4 methyl sterol oxidase
   4alpha-methylzymosterol + H+ + NADPH + oxygen <=> NADP(+) + H2O + zymosterol intermediate 1a  (cytoplasm)
   Genes: YALI0F11297g

141. C-4 methyl sterol oxidase
   H+ + NADPH + oxygen + zymosterol intermediate 1a <=> NADP(+) + 2 H2O + zymosterol intermediate 1b  (cytoplasm)
   Genes: YALI0F11297g

142. C-4 methyl sterol oxidase
   H+ + NADPH + oxygen + zymosterol intermediate 1b <=> NADP(+) + H2O + zymosterol intermediate 1c  (cytoplasm)
   Genes: YALI0F11297g

143. D-arabinose 1-dehydrogenase (NADP)
   D-arabinose + NADP(+) => D-arabinono-1,4-lactone + H+ + NADPH  (cytoplasm)
   Genes: YALI0E18348g or YALI0C00319g or YALI0F18590g or YALI0F06974g or YALI0B21780g or YALI0D04092g or YALI0A15906g or YALI0C09119g or YALI0D07634g or YALI0A19910g or YALI0B07117g

144. D-arabinono-1,4-lactone oxidase
   D-arabinono-1,4-lactone + oxygen <=> dehydro-D-arabinono-1,4-lactone + hydrogen peroxide  (cytoplasm)
   Genes: YALI0A21263g

145. D-arabinose 1-dehydrogenase (NAD)
   D-arabinose + NAD <=> D-arabinono-1,4-lactone + H+ + NADH  (cytoplasm)
   Genes: YALI0F30811g

146. glucose 6-phosphate dehydrogenase
   D-glucose 6-phosphate + NADP(+) => 6-O-phosphono-D-glucono-1,5-lactone + H+ + NADPH  (cytoplasm)
   Genes: YALI0E22649g

147. 6-phosphogluconolactonase
   6-O-phosphono-D-glucono-1,5-lactone + H2O => 6-phospho-D-gluconate + H+  (cytoplasm)
   Genes: YALI0E11671g

148. phosphogluconate dehydrogenase
   6-phospho-D-gluconate + NADP(+) => CO2 + D-ribulose 5-phosphate + NADPH  (cytoplasm)
   Genes: YALI0B15598g

149. 3,4-dihydroxy-2-butanone-4-phosphate synthase
   D-ribulose 5-phosphate => 2-hydroxy-3-oxobutyl phosphate + formate + H+  (cytoplasm)
   Genes: YALI0B08965g

150. riboflavin synthase
   2-hydroxy-3-oxobutyl phosphate + 5-amino-6-(D-ribitylamino)uracil => 6,7-dimethyl-8-(1-D-ribityl)lumazine + phosphate + 2 H2O  (cytoplasm)
   Genes: YALI0A12045g

151. riboflavin synthase
   2 6,7-dimethyl-8-(1-D-ribityl)lumazine => 5-amino-6-(D-ribitylamino)uracil + riboflavin  (cytoplasm)
   Genes: YALI0C01111g

152. riboflavin kinase
   ATP + riboflavin => ADP + FMN + H+  (cytoplasm)
   Genes: YALI0B01826g

153. FMN adenylyltransferase
   ATP + FMN + H+ => pyrophosphate + FAD  (cytoplasm)
   Genes: YALI0D25564g

154. biomass production
   1.1358 (1->3)-beta-D-glucan + 0.051 AMP + 59.276 ATP + 0.05 CMP + 0.003587 dAMP + 0.002432 dCMP + 0.002432 dGMP + 0.003587 dTMP + 0.32518 L-glycine + 0.51852 glycogen + 0.051 GMP + lipid + 0.82099 mannan + 0.02 sulphate + 0.067 UMP + 0.0009 riboflavin + 1e-06 (1->6)-beta-D-glucan + 0.04288 Cys-tRNA(Cys) + 0.268 Glu-tRNA(Glu) + 0.25371 Ser-tRNA(Ser) + 0.075041 His-tRNA(His) + 0.25014 Leu-tRNA(Leu) + 0.35734 Ala-tRNA(Ala) + 0.268 Gln-tRNA(Gln) + 0.028 Trp-tRNA(Trp) + 0.17152 Asp-tRNA(Asp) + 0.19653 Thr-tRNA(Thr) + 0.12864 Pro-tRNA(Pro) + 0.17152 Asn-tRNA(Asn) + 0.050027 Met-tRNA(Met) + 0.096481 Tyr-tRNA(Tyr) + 0.25728 Val-tRNA(Val) + 0.11435 Phe-tRNA(Phe) + 0.13579 Arg-tRNA(Arg) + 0.23942 Lys-tRNA(Lys) + 0.17152 Ile-tRNA(Ile) + 1e-06 Gly-tRNA(Gly) => 59.276 ADP + biomass + 59.305 phosphate + 0.04288 tRNA(Cys), cytoplasmic + 0.268 tRNA(Glu), cytoplasmic + 0.25371 tRNA(Ser), cytoplasmic + 0.075041 tRNA(His), cytoplasmic + 0.25014 tRNA(Leu), cytoplasmic + 0.35734 tRNA(Ala), cytoplasmic + 0.268 tRNA(Gln), cytoplasmic + 0.028 tRNA(Trp), cytoplasmic + 0.17152 tRNA(Asp), cytoplasmic + 0.19653 tRNA(Thr), cytoplasmic + 0.12864 tRNA(Pro), cytoplasmic + 0.17152 tRNA(Asn), cytoplasmic + 0.050027 tRNA(Met), cytoplasmic + 0.096481 tRNA(Tyr), cytoplasmic + 0.25728 tRNA(Val), cytoplasmic + 0.11435 tRNA(Phe), cytoplasmic + 0.13579 tRNA(Arg), cytoplasmic + 0.23942 tRNA(Lys), cytoplasmic + 0.17152 tRNA(Ile), cytoplasmic + 1e-06 tRNA(Gly), cytoplasmic  (cytoplasm)

155. alanyl-tRNA synthetase
   ATP + L-alanine + tRNA(Ala), cytoplasmic => Ala-tRNA(Ala) + AMP + pyrophosphate  (cytoplasm)
   Genes: YALI0B04180g

156. protein production
   Ala-tRNA(Ala) => protein  (cytoplasm)

157. arginyl-tRNA synthetase
   ATP + L-arginine + tRNA(Arg), cytoplasmic => AMP + Arg-tRNA(Arg) + pyrophosphate  (cytoplasm)
   Genes: YALI0E17985g

158. protein production
   Arg-tRNA(Arg) => protein  (cytoplasm)

159. Asparaginyl-tRNA synthetase
   ATP + L-asparagine + tRNA(Asn), cytoplasmic => AMP + Asn-tRNA(Asn) + pyrophosphate  (cytoplasm)
   Genes: YALI0E05005g

160. protein production
   Asn-tRNA(Asn) => protein  (cytoplasm)

161. Aspartyl-tRNA synthetase
   ATP + L-aspartate + tRNA(Asp), cytoplasmic => AMP + Asp-tRNA(Asp) + pyrophosphate  (cytoplasm)
   Genes: YALI0D22264g

162. protein production
   Asp-tRNA(Asp) => protein  (cytoplasm)

163. cysteinyl-tRNA synthetase
   ATP + L-cysteine + tRNA(Cys), cytoplasmic => AMP + Cys-tRNA(Cys) + pyrophosphate  (cytoplasm)
   Genes: YALI0D15268g

164. protein production
   Cys-tRNA(Cys) => protein  (cytoplasm)

165. glutaminyl-tRNA synthetase
   ATP + L-glutamine + tRNA(Gln), cytoplasmic => AMP + pyrophosphate + Gln-tRNA(Gln)  (cytoplasm)
   Genes: YALI0C03674g

166. protein production
   Gln-tRNA(Gln) => protein  (cytoplasm)

167. glutamyl-tRNA synthetase
   ATP + L-glutamate + tRNA(Glu), cytoplasmic => AMP + pyrophosphate + Glu-tRNA(Glu)  (cytoplasm)
   Genes: YALI0E28468g

168. protein production
   Glu-tRNA(Glu) => protein  (cytoplasm)

169. glycyl-tRNA synthetase
   ATP + L-glycine + tRNA(Gly), cytoplasmic => AMP + pyrophosphate + Gly-tRNA(Gly)  (cytoplasm)
   Genes: YALI0E14597g

170. protein production
   Gly-tRNA(Gly) => protein  (cytoplasm)

171. Histidyl-tRNA synthetase
   ATP + L-histidine + tRNA(His), cytoplasmic => AMP + pyrophosphate + His-tRNA(His)  (cytoplasm)
   Genes: YALI0E13123g

172. protein production
   His-tRNA(His) => protein  (cytoplasm)

173. isoleucyl-tRNA synthetase
   ATP + L-isoleucine + tRNA(Ile), cytoplasmic => AMP + pyrophosphate + Ile-tRNA(Ile)  (cytoplasm)
   Genes: YALI0A00264g

174. protein production
   Ile-tRNA(Ile) => protein  (cytoplasm)

175. leucyl-tRNA synthetase
   ATP + L-leucine + tRNA(Leu), cytoplasmic => AMP + pyrophosphate + Leu-tRNA(Leu)  (cytoplasm)
   Genes: YALI0E24607g

176. protein production
   Leu-tRNA(Leu) => protein  (cytoplasm)

177. lysyl-tRNA synthetase
   ATP + L-lysine + tRNA(Lys), cytoplasmic => AMP + pyrophosphate + Lys-tRNA(Lys)  (cytoplasm)
   Genes: YALI0F16291g

178. protein production
   Lys-tRNA(Lys) => protein  (cytoplasm)

179. methionyl-tRNA synthetase
   ATP + L-methionine + tRNA(Met), cytoplasmic => AMP + pyrophosphate + Met-tRNA(Met)  (cytoplasm)
   Genes: YALI0F29843g

180. protein production
   Met-tRNA(Met) => protein  (cytoplasm)

181. phenylalanyl-tRNA synthetase
   ATP + L-phenylalanine + tRNA(Phe), cytoplasmic => AMP + pyrophosphate + Phe-tRNA(Phe)  (cytoplasm)
   Genes: YALI0D16643g and YALI0E22979g

182. protein production
   Phe-tRNA(Phe) => protein  (cytoplasm)

183. prolyl-tRNA synthetase
   ATP + L-proline + tRNA(Pro), cytoplasmic => AMP + pyrophosphate + H+ + Pro-tRNA(Pro)  (cytoplasm)
   Genes: YALI0E05027g

184. protein production
   Pro-tRNA(Pro) => protein  (cytoplasm)

185. seryl-tRNA synthetase
   ATP + L-serine + tRNA(Ser), cytoplasmic => AMP + pyrophosphate + Ser-tRNA(Ser)  (cytoplasm)
   Genes: YALI0F02629g or YALI0B05918g

186. protein production
   Ser-tRNA(Ser) => protein  (cytoplasm)

187. threonyl-tRNA synthetase
   ATP + L-threonine + tRNA(Thr), cytoplasmic => AMP + pyrophosphate + Thr-tRNA(Thr)  (cytoplasm)
   Genes: YALI0F11231g

188. protein production
   Thr-tRNA(Thr) => protein  (cytoplasm)

189. tryptophanyl-tRNA synthetase
   ATP + L-tryptophan + tRNA(Trp), cytoplasmic => AMP + pyrophosphate + Trp-tRNA(Trp)  (cytoplasm)
   Genes: YALI0B08943g

190. protein production
   Trp-tRNA(Trp) => protein  (cytoplasm)

191. tyrosyl-tRNA synthetase
   ATP + L-tyrosine + tRNA(Tyr), cytoplasmic => AMP + pyrophosphate + Tyr-tRNA(Tyr)  (cytoplasm)
   Genes: YALI0C15224g

192. protein production
   Tyr-tRNA(Tyr) => protein  (cytoplasm)

193. valyl-tRNA synthetase
   ATP + L-valine + tRNA(Val), cytoplasmic => AMP + pyrophosphate + Val-tRNA(Val)  (cytoplasm)
   Genes: YALI0F20218g

194. protein production
   Val-tRNA(Val) => protein  (cytoplasm)

195. formate dehydrogenase
   formate + NAD => CO2 + NADH  (cytoplasm)
   Genes: YALI0A12353g or YALI0E14256g or YALI0C08074g or YALI0F28765g or YALI0B22506g or YALI0E15840g or YALI0F15983g or YALI0B21670g or YALI0F13937g or YALI0B19976g or YALI0C14344g

196. S-formylglutathione hydralase
   S-formylglutathione + H2O <=> formate + glutathione + H+  (cytoplasm)
   Genes: YALI0C20405g